MNXR202949: reaction in the MetaNetX namespace

Reaction: adenosine(58) in tRNA + formaldehyde + CO2 + succinate = N(1)-methyladenosine(58) in tRNA + 2-oxoglutarate + O2
Not balanced or not checked.

The same reaction in each source database:
- Rhea 79019: N(1)-methyladenosine(58) in tRNA + 2-oxoglutarate + O2 = adenosine(58) in tRNA + formaldehyde + succinate + CO2
